Tetrapyrrole biosynthesis pathway beginning with L-glutamic acid [58]
Tolyporphins–Exotic Tetrapyrrole Pigments in a Cyanobacterium—A Review. Kathy-Uyen Nguyen, et al. Molecules. 2023 Aug;28(16). PMC10459692, F49

Tetrapyrrole biosynthesis pathway beginning with L-glutamic acid [58]. The ‘hemX’ nomenclature describes genes encoding enzymes, whereas the encoded enzymes are displayed in blue. The hem genes that are present in BGC-1 are displayed in red [164]
